# Type-1 angiotensin II receptor (AGTR1, UniProt P30556)

Organism: Homo sapiens

## Function
Receptor for angiotensin II. Mediates its action by association with G proteins that activate a phosphatidylinositol- calcium second messenger system

## Reactions it takes part in
[Gαq:Guanosine diphosphate:Gβγ:Type-1 angiotensin II receptor] => [Guanosine triphosphate:Gαq] + [Angiotensin II:Type-1 angiotensin II receptor] + Gβγ

## Regulation
Angiotensin II activates (+) Type-1 angiotensin II receptor
Angiotensin II activates (+) [Gαq:Guanosine diphosphate:Gβγ:Type-1 angiotensin II receptor]
Type-1 angiotensin II receptor activates (+) Cytochrome P450 11B2
Losartan inhibits (-) Type-1 angiotensin II receptor
Losartan carboxylic acid inhibits (-) Type-1 angiotensin II receptor